Tal2 (MGI:MGI:99540)
Organism: Mus musculus
Type: Gene Ontology causal activity model

Annotated activities:
- Tal2 acts causally upstream of or within post-embryonic development [PMID 11071772]
- Tal2 acts causally upstream of or within thalamus development (results in development of thalamus) [PMID 11071772]
- Tal2 acts causally upstream of or within midbrain development (results in development of midbrain) [PMID 11071772]
- Tal2 acts causally upstream of or within multicellular organism growth [PMID 11071772]